ASPM
Organism: Homo sapiens
Identifier: Q8IZT6
Protein name: Abnormal spindle-like microcephaly-associated protein

Regulation collected from pathway and interaction resources:
PLK1 (Serine/threonine-protein kinase PLK1) acts on ASPM [HPRD, PhosphoPoint; PMID 11283617]
AR (Androgen receptor) regulates transcription of ASPM [HTRIdb; PMID 20610535]
BRCA1 (Breast cancer type 1 susceptibility protein) induces transcription of ASPM [TRRUST; PMID 16123590]
FOXJ1 (Forkhead box protein J1) induces transcription of ASPM [TRRUST, DoRothEA confidence D; PMID 16809635]
FOXO1 (Forkhead box protein O1) represses transcription of ASPM [TFactS; PMID 19896444]
FOXO3 (Forkhead box protein O3) represses transcription of ASPM [TFactS; PMID 19896444]
FOXP3 (Forkhead box protein P3) regulates transcription of ASPM [HTRIdb; PMID 20554955]
Binding partners, no direction known: CDK4 [HINT, SPIKE; PMID 17353931, 26496610, 17145710]

Intercellular roles and location: intracellular